Operon: yfgM
Organism: Escherichia coli K-12 MG1655
Source: RegulonDB 14.5
Location: 2638663-2639283, reverse strand
Promoter sequences: the transcription start is the capital letter

Genes in order:
1. yfgM (b2513): ancillary SecYEG translocon subunit

Transcription units:
- yfgM, from promoter yfgMp1, start -150 from yfgM, sequence gaccaaccacggcggcggcaactttaagaaacagtttgcccgtgctgataaatggggtgcCcgcgttgctgtggtgctggg. Weak evidence.
- yfgM, from promoter yfgMp2, start -119 from yfgM, sequence cagtttgcccgtgctgataaatggggtgcccgcgttgctgtggtgctgggtgagtctgaaGtggctaacggcacagcagta. Weak evidence.
- yfgM, from promoter yfgMp3, start -87 from yfgM, sequence cgttgctgtggtgctgggtgagtctgaagtggctaacggcacagcagtagtgaaggatttGcgctctggtgagcaaacggc. Weak evidence.
